A pathway in Saccharomyces cerevisiae.

How the pathway is wired (the order is not curated; it follows the arrows of the diagram):
1. pyrophosphate -> 2 phosphate (also taking part, side not shown in the drawing: H₂O; catalysed by (IPP1, PPA2))
2. UDP-D-glucose -> UDP-galactose (catalysed by GAL10)
3. glucose-1-phosphate + UTP is linked to pyrophosphate + UDP-D-glucose (catalysed by (UGP1, YHL012W))

Members (5): IPP1, UGP1, GAL10, YHL012W, PPA2

Compounds: H₂O, UDP-galactose, UDP-D-glucose, UTP, pyrophosphate, glucose-1-phosphate, 2 phosphate

This is the pathway: UDP-glucose conversion
Organism: Saccharomyces cerevisiae. WikiPathways WP109.
Classified as: uridine diphosphate glucose metabolic pathway

References:
- Daran JM et al. (1997) Physiological and morphological effects of genetic alterations leading to a reduced synthesis of UDP-glucose in Saccharomyces cerevisiae. FEMS Microbiol Lett. PMID 9252577